Schematic cartoon portraying the apoptotic signalling pathway triggered by anandamide (AEA) in rat decidual cells
The Endocannabinoid System in the Postimplantation Period: A Role during Decidualization and Placentation. B. M. Fonseca, et al. Int J Endocrinol. 2013;2013:510540. PMC3818851, F2

Schematic cartoon portraying the apoptotic signalling pathway triggered by anandamide (AEA) in rat decidual cells. AEA binds and activates the specific G-protein-coupled cannabinoid receptor 1 (CB1). The CB1 activation results in intracellular ceramide accumulation through de novo synthesis. This would lead to subsequent increase in phosphorylation of p38 mitogen-activated protein kinase cascade (p38-MAPK), which thus affects the mitochondrial pathway. It is followed by a drop in mitochondrial membrane potential (Δψm), caspase-3/-7 activation, and apoptosis of decidual cells. This CB1 activation mechanism is believed to play a role in decidual cell death, thus affecting uterine remodeling processes occurring during placentation.
